Functional roles, each with the reactions it catalyses.

UDP-glucose dehydrogenase (EC 1.1.1.22)
  H2O + 2 NAD + UDP-glucose <=> 2 NADH + 3 H+ + UDPglucuronate (rxn00211)

These steps belong to the SEED subsystem Lipid A-Ara4N pathway ( Polymyxin resistance ).
Class: Cell Wall and Capsule > Gram-Negative cell wall components